EC 4.1.3.40: chorismate lyase (BRENDA)
Reaction: chorismate = 4-hydroxybenzoate + pyruvate
Class: Lyases > Carbon-carbon lyases > Oxo-acid-lyases
Synonyms: chorismate lyase, chorismate pyruvate-lyase, chorismate-pyruvate lyase, Rv2949c enzyme, Sll1797, XanB2
BRENDA pathways: ubiquinone biosynthesis
KEGG pathways: Biosynthesis of secondary metabolites; Ubiquinone and other terpenoid-quinone biosynthesis
MetaCyc pathways: 4-hydroxybenzoate biosynthesis II (bacteria); p-HBAD biosynthesis; phenolphthiocerol biosynthesis; polybrominated dihydroxylated diphenyl ethers biosynthesis; polybrominated phenols biosynthesis; spongiadioxin C biosynthesis; tetrahydromethanopterin biosynthesis; ubiquinol-8 biosynthesis (late decarboxylation)

Nichols, B.P.; Green, J.M. Cloning and sequencing of Escherichia coli ubiC and purification of chorismate lyase (1992), J. Bacteriol., 174, 5309-5316.
Organisms: Escherichia coli
Protein: ubiC (P26602)
Natural substrates and products: chorismate -> 4-hydroxybenzoate + pyruvate (first step in ubiquinone biosynthesis)
Substrates and products: chorismate -> 4-hydroxybenzoate + pyruvate
KM: 0.0097 mM for chorismate (pH 7.5, 37°C)
kcat: 0.82 s-1 for chorismate (pH 7.5, 37°C)
Subunits: monomer (1 * 17000, SDS-PAGE)
Molecular weight: 17000 Da (gel filtration)
Names used: chorismate-pyruvate lyase

Holden, M.J.; Mayhew, M.P.; Gallagher, D.T.; Vilker, V.L. Chorismate lyase: kinetics and engineering for stability (2002), Biochim. Biophys. Acta, 1594, 160-167.
Organisms: Escherichia coli
Natural substrates and products: chorismate -> 4-hydroxybenzoate + pyruvate (ubiquinone biosynthetic pathway)
Substrates and products: chorismate + -> 4-hydroxybenzoate + pyruvate
Inhibitors (-): 3-carboxymethylaminomethyl-4-hydroxybenzoate; 4-hydroxybenzaldehyde; 4-hydroxybenzoate (product inhibition); vanillate
Ki: 0.0021 mM for 4-hydroxybenzoate (pH 7.5, wild-type enzyme); 0.26 mM for vanillate (pH 7.5, wild-type enzyme); 0.33 mM for 4-hydroxybenzaldehyde (pH 7.5, wild-type enzyme); 0.4 mM for 3-carboxymethylaminomethyl-4-hydroxybenzoate (pH 7.5, wild-type enzyme)
KM: 0.028 mM for chorismate (pH 7.5, wild-type enzyme, initial rate analysis); 0.029 mM for chorismate (pH 7.5, wild-type enzyme, progress curve analysis); 0.037 mM for chorismate (pH 7.5, mutant enzyme C14S/C81S, initial rate analysis); 0.039 mM for chorismate (pH 7.5, mutant enzyme C14S/C81S, progress curve analysis)
kcat: 1.3 s-1 for chorismate (pH 7.5, mutant enzyme C14S/C81S, initial rate analysis); 1.4 s-1 for chorismate (pH 7.5, mutant enzyme C14S/C81S, progress curve analysis); 1.5 s-1 for chorismate (pH 7.5, wild-type enzyme, initial rate analysis); 1.7 s-1 for chorismate (pH 7.5, wild-type enzyme, progress curve analysis)
Variants: C14S/C81S (mutation causes greatly improved solution behavior and minor effect on enzyme activity)
Purification: wild-type and mutant enzyme C14S/C81S

Gallagher, D.T.; Mayhew, M.; Holden, M.J.; Howard, A.; Kim, K.J.; Vilker, V.L. The crystal structure of chorismate lyase shows a new fold and a tightly retained product (2001), Proteins, 44, 304-311.
Organisms: Escherichia coli
Protein: ubiC (P26602)
Crystal structure: structure of wild-type enzyme, mutant enzyme C14S and C14S/C81S in enzyme-product complex. Structure is determined by heavy atom methods using the single mutant in its orthorhombic crystal form, and subsequently solved by molecular replacement in both the wild-type and double-mutant forms

Smith, N.; Roitberg, A.E.; Rivera, E.; Howard, A.; Holden, M.J.; Mayhew, M.; Kaistha, S.; Gallagher, D.T. Structural analysis of ligand binding and catalysis in chorismate lyase (2006), Arch. Biochem. Biophys., 445, 72-80.
Organisms: Escherichia coli
Protein: ubiC (P26602)
Substrates and products: chorismate -> 4-hydroxybenzoate + pyruvate
Inhibitors (-): vanillate
Variants: G90A (the KM-value for the substrate chorismate is unaffected, the Kp for the product is altered)
Crystal structure: 1.0 A crystal structure of the enzyme-product complex, 2.0 A structure of the G90A mutant enzyme with bound product, 2.4 A structure of the enzyme complexed with the inhibitor vanillate, 1.9 A structure of the G90A mutant enzyme with the inhibitor vanillate
Names used: chorismate lyase

Siebert, M.; Bechthold, A.; Melzer, M.; May, U.; Berger, U.; Schroder, G.; Schroder, J.; Severin, K.; Heide, L. Ubiquinone biosynthesis. Cloning of the genes coding for chorismate pyruvate-lyase and 4-hydroxybenzoate octaprenyl transferase from Escherichia coli (1992), FEBS Lett., 307, 347-350.
Organisms: Escherichia coli
Subunits: x * 18000, SDS-PAGE; x * 18776, calculation from nucleotide sequence
Molecular weight: 18000 Da (x * 18000, SDS-PAGE); 18776 Da (x * 18776, calculation from nucleotide sequence)
Names used: chorismate pyruvate-lyase

Stadthagen, G.; Kordulakova, J.; Griffin, R.; Constant, P.; Bottova, I.; Barilone, N.; Gicquel, B.; Daffe, M.; Jackson, M. p-Hydroxybenzoic acid synthesis in Mycobacterium tuberculosis (2005), J. Biol. Chem., 280, 40699-40706.
Organisms: Mycobacterium tuberculosis
Substrates and products: chorismate -> 4-hydroxybenzoate + pyruvate
Metals and ions: Mg2+ (required)
Inhibitors (-): 4-hydroxybenzoate (strong product inhibition)
Ki: 0.001 mM for 4-hydroxybenzoate (pH 7.5, 37°C)
KM: 0.00197 mM for chorismate (pH 7.5, 37°C, recombinant enzyme produced in Mycobacterium smegmatis); 0.0396 mM for chorismate (pH 7.5, 37°C, recombinant enzyme produced in Escherichia coli)
kcat: 0.102 s-1 for chorismate (pH 7.5, 37°C, recombinant enzyme produced in Mycobacterium smegmatis); 0.215 s-1 for chorismate (pH 7.5, 37°C, recombinant enzyme produced in Escherichia coli)
pH optimum: 7.5
Storage: -20°C, in presence of 10% glycerol the purified recombinant enzyme is stable for at least 3 weeks
Cloning: production of recombinant enzyme in Escherichia coli and Mycobacterium smegmatis
Purification: recombinant enzyme produced in Escherichia coli and Mycobacterium smegmatis
Names used: Rv2949c enzyme

K๖hle, A.; Sommer, S.; Yazaki, K.; Ferrer, A.; Boronat, A.; Li, S.M.; Heide, L. High level expression of chorismate pyruvate-lyase (UbiC) and HMG-CoA reductase in hairy root cultures of Lithospermum erythrorhizon (2002), Plant Cell Physiol., 43, 894-902.
Organisms: Escherichia coli
Source tissue: expressed in hairy root cultures of Lithospermum erythrorhizon
Cloning: expressed in Lithospermum erythrorhizon under the control of the strong (ocs)3mas-promoter
Names used: chorismate pyruvate-lyase

Siebert, M.; Sommer, S.; Li, S.M.; Wang, Z.X.; Severin, K.; Heide, L. Genetic engineering of plant secondary metabolism. Accumulation of 4-hydroxybenzoate glucosides as a result of the expression of the bacterial ubiC gene in tobacco (1996), Plant Physiol., 112, 811-819.
Organisms: Escherichia coli
Cloning: expression in Nicotiana tabacum under control of the constitutive plant promoter. The gene product is targeted into the plastid by fusing it to the sequence for the chloroplast transit peptide of the small subunit of ribulose-1,5-bisphosphate carboxylase/oxygenase. Transgenic plants show high chorismate pyruvate-lyase activity and accumulate 4-hydroxybenzoate as beta-glucosides, with the glucose attached to either the hydroxy or the carboxyl function of 4-hydroxybenzoate. The total content of 4-hydroxybenzoate glucosides is approximately 0.52% of dry weight, which exceeds the content of untransformed plants by at least a factor of 1000
Names used: chorismate pyruvate-lyase

Viitanen, P.V.; Devine, A.L.; Khan, M.S.; Deuel, D.L.; Van Dyk, D.E.; Daniell, H. Metabolic engineering of the chloroplast genome using the Escherichia coli ubiC gene reveals that chorismate is a readily abundant plant precursor for p-hydroxybenzoic acid biosynthesis (2004), Plant Physiol., 136, 4048-4060.
Organisms: Escherichia coli
Natural substrates and products: chorismate -> 4-hydroxybenzoate + pyruvate
Cloning: the ubiC gene is integrated into the chloroplast genome of Nicotiana tabacum under the control of the light-regulated psbA 5'-untranslated region. the limitation for 4-hydroxybenzoate production in nuclear-transformed plants is the activity of chorismate pyruvate-lyase activity. The process becomes substrate-limited only when the enzyme is present at very high levels in the compartment of interest
Names used: chorismate pyruvate-lyase

Zhou, L.; Wang, J.Y.; Wu, J.; Wang, J.; Poplawsky, A.; Lin, S.; Zhu, B.; Chang, C.; Zhou, T.; Zhang, L.H.; He, Y.W. The diffusible factor synthase XanB2 is a bifunctional chorismatase that links the shikimate pathway to ubiquinone and xanthomonadins biosynthetic pathways (2013), Mol. Microbiol., 87, 80-93.
Organisms: Xanthomonas campestris pv. campestris
Natural substrates and products: chorismate -> 4-hydroxybenzoate + pyruvate; no activity with 3-hydroxybenzoate and 4-hydroxybenzoate
Names used: XanB2

Zhou, L.; Huang, T.W.; Wang, J.Y.; Sun, S.; Chen, G.; Poplawsky, A.; He, Y.W. The rice bacterial pathogen Xanthomonas oryzae pv. oryzae produces 3-hydroxybenzoic acid and 4-hydroxybenzoic acid via XanB2 for use in xanthomonadin, ubiquinone, and exopolysaccharide biosynthesis (2013), Mol. Plant Microbe Interact., 26, 1239-1248.
Organisms: Xanthomonas oryzae pv. oryzae, Xanthomonas oryzae pv. oryzae PXO99A
Natural substrates and products: chorismate -> 4-hydroxybenzoate + pyruvate [Xanthomonas oryzae pv. oryzae, Xanthomonas oryzae pv. oryzae PXO99A]
Function: malfunction (a xanB2 deletion mutant exhibits a pleiotropic phenotype, including xanthomonadin deficiency, producing less exopolysaccharide, lower viability and H2O2 resistance, and lower virulence) [Xanthomonas oryzae pv. oryzae]; metabolism (the enzyme is a key metabolic enzyme linking xanthomonadin, coenzyme Q, and exopolysaccharide biosynthesis) [Xanthomonas oryzae pv. oryzae]
Names used: XanB2 [Xanthomonas oryzae pv. oryzae]

Pfaff, C.; Glindemann, N.; Gruber, J.; Frentzen, M.; Sadre, R. Chorismate pyruvate-lyase and 4-hydroxy-3-solanesylbenzoate decarboxylase are required for plastoquinone biosynthesis in the cyanobacterium Synechocystis sp. PCC6803 (2014), J. Biol. Chem., 289, 2675-2686.
Organisms: Synechocystis sp.
Protein: ycf21 (P73322) (gene sll1797)
Natural substrates and products: chorismate -> 4-hydroxybenzoate + pyruvate
Function: malfunction (a knockout mutant shows highyl reduced plastoquinone content, and the mutant requires 4-hydroxybenzoate for growth); metabolism (the enzyme is required for initiation of cyanobacterial plastoquinone biosynthesis, together with two 4-hydroxy-3-solanesylbenzoate decarboxylases. The chorismate pyruvate-lyase Sll1797 catalyzes the conversion of chorismate to 4-hydroxybenzoate that is prenylated by Slr0926. Slr1099 and Sll0936 are both involved in the decarboxylation of 4-hydroxy-3-solanesylbenzoate)
Localisation: membrane (the recombinant enzyme shows severalfold higher specific activities in membrane than in soluble protein fractions)
Variants: generation of a Synechocystis sp. single-gene knockout mutant lacking the chorismate pyruvate-lyase Sll1797
pH optimum: 8
Temperature optimum: 30 °C
Cloning: gene sll1797, phylogenetic analysis and tree, expression in Escherichia coli strain BL21AI as GST-tagged protein, and in Escherichia coli strain BW25113 for quantitative expression analysis by real time quantitative PCR. Complementation of ubiquinone-deficient Escherichia coli mutants by catalytic activity of heterologous Sll1797
Purification: recombinant GST-tagged enzyme from Escherichia coli strain BL21AI by glutathione affinity chromatography
Names used: chorismate pyruvate-lyase; Sll1797

Kitade, Y.; Hashimoto, R.; Suda, M.; Hiraga, K.; Inui, M. Production of 4-hydroxybenzoic acid by an aerobic growth-arrested bioprocess using metabolically engineered Corynebacterium glutamicum (2018), Appl. Environ. Microbiol., 84, e02587 .
Organisms: Providencia rustigianii
Natural substrates and products: chorismate -> 4-hydroxybenzoate + pyruvate
Cloning: expressed in Corynebacterium glutamicum
Names used: chorismate pyruvate-lyase; UbiC

Moriyama, D.; Hosono, K.; Fujii, M.; Washida, M.; Nanba, H.; Kaino, T.; Kawamukai, M. Production of CoQ10 in fission yeast by expression of genes responsible for CoQ10 biosynthesis (2015), Biosci. Biotechnol. Biochem., 79, 1026-1033 .
Organisms: Escherichia coli
Natural substrates and products: chorismate -> 4-hydroxybenzoate + pyruvate
Function: physiological function (the enzyme expression improves coenzyme Q10 production in Saccharomyces pombe 2fold)
Cloning: expressed in Schizosaccharomyces pombe
Names used: UbiC

Yu, S.; Plan, M.R.; Winter, G.; Kroemer, J.O. Metabolic engineering of Pseudomonas putida KT2440 for the production of para-hydroxy benzoic acid (2016), Front. Bioeng. Biotechnol., 4, 90 .
Organisms: Escherichia coli
Natural substrates and products: chorismate -> 4-hydroxybenzoate + pyruvate
Cloning: expressed in Pseudomonas putida strain KT2440
Names used: UbiC